Schematic model for the induction of NO and CXCL10 production in macrophages in response to RV virions
Rabies Virus Stimulates Nitric Oxide Production and CXC Chemokine Ligand 10 Expression in Macrophages through Activation of Extracellular Signal-Regulated Kinases 1 and 2. Kazuo Nakamichi, et al. J Virol. 2004 Sep;78(17):9376-9388. PMC506932, F8

Schematic model for the induction of NO and CXCL10 production in macrophages in response to RV virions. The model is based on the data in the present study and previous publications (see the text for appropriate references). RV virions may be taken up by macrophages via endocytosis, and this process precedes the RV-induced activation of the cellular signaling mediated by the MEK1/2-ERK1/2 pathway. The acidic environment of endosomal-lysosomal compartments is essential for inducing ERK1/2 phosphorylation, which is inhibited by neutralization of cytoplasmic vesicles with lysosomotropic drugs, NH4Cl, and BA1. Phosphorylated forms of ERK1/2 promote the expression of the iNOS and CXCL10 genes, leading to the induction of NO and CXCL10 production through the activation of MEK1/2, which is inhibited by specific inhibitors, PD98059 and U0126. However, RV stimulation has little or no effect on the activity of p38 MAPK, a member of the stress-activated MAPKs.
